EFE, 1-aminocyclopropane-1-carboxylate oxidase (Arabidopsis thaliana)

Lipid-related gene in the LIPID MAPS Proteome Database (LMP009659). Gene ID 839345. UniProt Q06588.

Synonyms: 1-AMINOCYCLOPROPANE-1-CARBOXYLATE OXIDASE; ACO4; EAT1; EFE; ethylene forming enzyme; ethylene-forming enzyme; ETHYLENE-FORMING ENZYME; T7A14.12; T7A14_12
Alternate names: 1-aminocyclopropane-1-carboxylate oxidase
EC Number: 1.14.17.4
Summary: Encodes 1-aminocyclopropane-1-carboxylate oxidase